# Threonine-rich inner membrane protein GfcA (gfcA, b0987, UniProt P75885)

Organism: Escherichia coli K-12 MG1655
General function: plasma membrane

## Gene Ontology
Function: integral component of membrane; plasma membrane